MNXR114588: gentamicin-A2:NAD+ 3''-oxidoreductase

Reaction: NADH (MNXM10) + 3''-Oxogentamicin A2 (MNXM164181) + H(+) (MNXM1) = Gentamicin A2 (MNXM54873) + NAD(+) (MNXM8)
Mass and charge balanced.
Compounds:
- NADH (MNXM10; chebi:57945), C21H27N7O14P2, charge -2, SMILES NC(=O)C1=CN([C@@H]2O[C@H](COP(=O)([O-])OP(=O)([O-])OC[C@H]3O[C@@H](N4C=NC5=C4N=CN=C5N)[C@H](O)[C@@H]3O)[C@@H](O)[C@H]2O)C=CC1
- 3''-Oxogentamicin A2 (MNXM164181; chebi:190280), C17H31N3O11, charge 0, SMILES N[C@H]1[C@@H](O[C@H]2[C@H](O)[C@@H](O[C@H]3OC[C@@H](O)C(=O)[C@H]3O)[C@H](N)C[C@@H]2N)O[C@H](CO)[C@@H](O)[C@@H]1O
- H(+) (MNXM1; mnx:PROTON), H, charge 1, SMILES [H+]
- Gentamicin A2 (MNXM54873; chebi:81279), C17H33N3O11, charge 0, SMILES N[C@H]1[C@@H](O[C@H]2[C@H](O)[C@@H](O[C@H]3OC[C@@H](O)[C@H](O)[C@H]3O)[C@H](N)C[C@@H]2N)O[C@H](CO)[C@@H](O)[C@@H]1O
- NAD(+) (MNXM8; chebi:57540), C21H26N7O14P2, charge -1, SMILES NC(=O)C1=CC=C[N+]([C@@H]2O[C@H](COP(=O)([O-])OP(=O)([O-])OC[C@H]3O[C@@H](N4C=NC5=C4N=CN=C5N)[C@H](O)[C@@H]3O)[C@@H](O)[C@H]2O)=C1
EC numbers: 1.1.1.-

The same reaction in each source database:
- KEGG R11290 (gentamicin-A2:NAD+ 3''-oxidoreductase): Gentamicin A2 + NAD+ <=> 3''-Oxogentamicin A2 + NADH + H+
